1 reaction in ModelSEED biochemistry, ordered through shared intermediates.

1. 2,3,4-saturated-fatty-acid-[acp] reductase (rxn19651): NAD + Saturated-Fatty-Acyl-ACPs <=> NADH + H+ + trans-2,3-Dehydroacyl-[acyl-carrier protein]. EC 1.3.1.9, 1.3.1.M3

These steps belong to the MetaCyc pathway triclosan resistance.
Classes: Antibiotic Resistance; Detoxification; Fatty Acid Biosynthesis; Fatty Acid and Lipid Biosynthesis
Contained in: fatty acid elongation -- saturated; superpathway of fatty acid biosynthesis I (E. coli)